OUTER_INTEGUMENT
Arabidopsis thaliana, PlantGSEA

PO:0020023 outer integument

Collection: other

Genes (11):
RBE GA3OX4 GA20OX3 GL2 MAPKKK7 GA20OX2 SUC2 WIH2 AGF2 ERF38 AMY1
